Kinetic measurements of one enzymatic reaction
Human immunodeficiency virus: HIV-1 retropepsin (EC 3.4.23.16).
  - forward direction; rate law Michaelis-Menten; recombinant; pH 5.6, 37 °C; kcat 3.7 s^-1, concentration(Thr-Ala-Thr-Ile-Met-Met-Gln-Arg-Gly-Asn) 2e-05 to 0.002 M, Km(Thr-Ala-Thr-Ile-Met-Met-Gln-Arg-Gly-Asn) 5e-05 M

Reaction: Thr-Ala-Thr-Ile-Met-Met-Gln-Arg-Gly-Asn + H2O <-> Thr-Ala-Thr-Ile-Met + Met-Gln-Arg-Gly-Asn (SABIO-RK)